Caption: Putative representation proposed for the possible metabolic pathways where certain compounds with statistical difference (p < .05) may be involved. Each compound is represented by its ID number followed by the respective heatmap using a colour code to compare each condition (P. lusitanus NL19 TSB100% (PL100), P. himalayensis MTCC 6384 TSB100% (PH100), P. lusitanus NL19 PC25% (PL25), and P. himalayensis MTCC 6384 PC25% (PH25)). Each condition is represented by a single-coloured square that results from the group average for each condition. The conditions that do not present statistical significance (p > .05) regarding to the respective sterile media are marked with (*). Blue dot marked arrows with ?? indicate hypothetical pathway
Paper: Linking Pedobacter lusitanus NL19 volatile exometabolome with growth medium composition: what can we learn using comprehensive two-dimensional gas chromatography coupled to time-of-flight mass spectrometry?. Gonçalo Figueiredo, et al. Anal Bioanal Chem. 2023;415(13):2613-2627. PMC10149447, F5
Pathway figure: Linking Pedobacter lusitanus NL19 volatile exometabolome with growth medium composition: what can we learn using comprehensive two-dimensional gas chromatography coupled to time-of-flight mass spectrometry?
